Complex: Cdk5-Cdk5r1-Pctk1 complex
Organism: Mus musculus
Source: CORUM 5.0

Subunits:
1. Cdk16
2. Cdk5
3. Cdk5r1